# tRNA (adenine9-N1)-methyltransferase
EC 2.1.1.218
Class: Transferases > Transferring one-carbon groups > Methyltransferases
Systematic name: S-adenosyl-L-methionine:tRNA (adenine9-N1)-methyltransferase
Also called: Trm10p (ambiguous); tRNA(m1G9/m1A9)-methyltransferase; tRNA(m1G9/m1A9)MTase; TK0422p (gene name); tRNA m1A9-methyltransferase; tRNA m1A9 Mtase

Reaction:
* S-adenosyl-L-methionine + adenine9 in tRNA = S-adenosyl-L-homocysteine + N1-methyladenine9 in tRNA

Substrates:
* S-adenosyl-L-methionine; adenine9 in tRNA

Products:
* S-adenosyl-L-homocysteine; N1-methyladenine9 in tRNA

Comment:
* The enzyme from Sulfolobus acidocaldarius specifically methylates adenine9 in tRNA [1]. The bifunctional enzyme from Thermococcus kodakaraensis also catalyses the methylation of guanine9 in tRNA (cf. EC 2.1.1.221, tRNA (guanine9-N1)-methyltransferase).

Orthologs:
* tRNA (adenine9-N1/guanine9-N1)-methyltransferase (trm10, K15566)

History:
* EC 2.1.1.218 created 2011 (EC 2.1.1.36 created 1972, part transferred 2011 to EC 2.1.1.218)

References:
* Kempenaers M et al. New archaeal methyltransferases forming 1-methyladenosine or 1-methyladenosine and 1-methylguanosine at position 9 of tRNA. Nucleic Acids Res 38:6533-43 (2010) PMID:20525789
